Perchlorates
Homo sapiens, Comparative Toxicogenomics Database, MeSH D010472

Interactions in context:
- Perchlorates results in increased activity of and results in increased ubiquitination of UBA1 protein (PMID 25714994)
